Candidate Homo sapiens genes, from OCR of the figure and alias matching: BATF3, CXCL9, CXCL10

Caption: Endogenous (left side) and pharmacologic (right side) STING agonists elicit similar, but slightly different anti-tumor immune responses. The endogenous immune response involves tumor cell (purple cell) activation of CD11c+ cells (orange cells) that leads to type 1 IFN (red dots) signaling and Batf3+ DC (red cell) maturation. This, in turn, leads to CD8+ T cell (blue cell) cross priming and recruitment by CXCL9/10 (green dots). CD8+ T cells can then kill tumor cells (black cells). Treatment with intratumoral STING agonists (green dots) differs because the agonists are membrane permeable and therefore might activate a wider range of cell types including tumor cells, fibroblasts (brown cells), and endothelial cells (red vessels). Pharmacologic agonists also induce endothelial cell death, elicit higher IFN-β expression, and more CD8+ T cell cross-priming, which can lead to tumor clearance in preclinical models.
Paper: STING pathway agonism as a cancer therapeutic. Blake A. Flood, et al. Immunol Rev. ;290(1):24-38. PMC6814203, F2
Pathway figure: STING pathway activation initiates the anti-tumor immune response
